Organism: Salmonella schwarzengrund (strain CVM19633)

Member: GTP 3',8-cyclase, gene moaA (SeSA_A0951), UniProt B4TQU6, EC 4.1.99.22
  GTP + AH2 + S-adenosyl-L-methionine = (8S)-3',8-cyclo-7,8-dihydroguanosine 5'-triphosphate + 5'-deoxyadenosine + L-methionine + A + H(+) [RHEA:49576]
  Cofactors: [4Fe-4S] cluster
  Function: Catalyzes the cyclization of GTP to (8S)-3',8-cyclo-7,8-dihydroguanosine 5'-triphosphate.
  Evidence for the pathway: by sequence model
Member: Cyclic pyranopterin monophosphate synthase, gene moaC (SeSA_A0953), UniProt B4TQU8, EC 4.6.1.17
  (8S)-3',8-cyclo-7,8-dihydroguanosine 5'-triphosphate = cyclic pyranopterin phosphate + diphosphate [RHEA:49580]
  Function: Catalyzes the conversion of (8S)-3',8-cyclo-7,8-dihydroguanosine 5'-triphosphate to cyclic pyranopterin monophosphate (cPMP).
  Evidence for the pathway: by sequence model

Pathway: molybdopterin biosynthesis (cofactor biosynthesis) in Salmonella schwarzengrund (strain CVM19633).
